2-Acyl-sn-glycero-3-phosphoethanolamine dodecanoyl (cpd15336) in ModelSEED biochemistry

formula C17H36NO7P, charge 0, mass 397.0

BiGG 2agpe120

Formed in:
- 2-Acyl-sn-glycero-3-phosphoethanolamine dodecanoyl [outside] <=> 2-Acyl-sn-glycero-3-phosphoethanolamine dodecanoyl [inside] (rxn07939)
- H2O + phosphatidylethanolamine didodecanoyl <=> H+ + ddca + 2-Acyl-sn-glycero-3-phosphoethanolamine dodecanoyl (rxn09130, EC 3.1.1.32)
Consumed in:
- ATP + ddca + 2-Acyl-sn-glycero-3-phosphoethanolamine dodecanoyl <=> PPi + AMP + phosphatidylethanolamine didodecanoyl (rxn07946, EC 2.3.1.40)
- 2-Acyl-sn-glycero-3-phosphoethanolamine dodecanoyl + Phosphatidylglycerol didodecanoyl <=> Glycerophosphoethanolamine + acyl phosphatidylglycerol dodecanoyl (rxn08824)
- H2O + 2-Acyl-sn-glycero-3-phosphoethanolamine dodecanoyl <=> H+ + Glycerophosphoethanolamine + ddca (rxn08838, EC 3.1.1.5)